Pathway figure: Analysis of the Protein–Protein Interaction Network Identifying c-Met as a Target of Gigantol in the Suppression of Lung Cancer Metastasis
Paper: Analysis of the Protein–Protein Interaction Network Identifying c-Met as a Target of Gigantol in the Suppression of Lung Cancer Metastasis. NITHIKOON AKSORN, et al. Cancer Genomics Proteomics. 2021 May-Jun;18(3):261-272. PMC8126329, F1
Candidate Homo sapiens genes, from OCR of the figure and alias matching: PCDHGC3, CELSR1, BLK, PKP4, PCDHB7, GPC4, PARD3, DSC2, PKP3, PARVG, PCDHA9, FAT4, ARVCF, PKP2, ITGB1, LAMC1, CDH19, MACF1, PLXNA1, DSCAM, LAMB2, TENM1, MSLN, LAMB1

Caption: Figure 2. Protein–Protein interaction network and KEGG pathway enrichment analysis of the up-regulated proteins affected by gigantol treatment. (A) The up-regulated proteins affected by gigantol treatment involving cell adhesion. (B) The up-regulated proteins affected by gigantol treatment involving cell migration.
